coumestrol biosynthesis (MetaCyc pathway)

8 reactions in ModelSEED biochemistry, ordered through shared intermediates.

1. NADPH + O2 + H+ + Daidzein => H2O + NADP + 2'-Hydroxydaidzein
  formononetin,NADPH:oxygen oxidoreductase (2'-hydroxylating), rxn04458; EC 1.14.13.89
2. NADPH + 2 H+ + Daidzein <=> NADP + (S)-4',7-dihydroxyisoflavanone
  daidzein reductase, rxn22013; EC 1.3.1.-
3. NADPH + O2 + H+ + (S)-4',7-dihydroxyisoflavanone => H2O + NADP + 2'-Hydroxydihydrodaidzein
  RXN-11641.c, rxn22014; EC 1.14.13.89
4. NADP + 2'-Hydroxydihydrodaidzein <=> NADPH + 2 H+ + 2'-Hydroxydaidzein
  2'-hydroxy-2,3-dihydrodaidzein:NADP+ 2-oxidoreductase, rxn02784; EC 1.3.1.51
5. O2 + Daidzein + Reduced flavin <=> H2O + Flavin
  unnamed reaction, rxn43745
6. Anhydroglycinol => Coumestrol
  R07726, rxn07540
7. 2'-Hydroxydihydrodaidzein <=> H2O + Anhydroglycinol
  RXN-11642.c, rxn22015
8. O2 + Reduced flavin + (S)-4',7-dihydroxyisoflavanone <=> H2O + H+ + 2'-Hydroxydihydrodaidzein + Flavin
  unnamed reaction, rxn43471; EC 1.14.14.90

Classes: Isoflavonoid Biosynthesis; Flavonoid Biosynthesis; Phenylpropanoid Derivative Biosynthesis; Secondary Metabolite Biosynthesis